# Coumarin Resistance
Organism: Homo sapiens
Source: DisGeNet, disease

Members (4):
1. CYP2A6, CYP2C9, F9, VKORC1